Reaction: Dolichol phosphate, human uterine homolog + 10 (mannosyl),(phosphoethanolaminyl)-mannosyl-glucosylaminyl-acylphosphatidylinositol (B) = Dolichyl phosphate D-mannose + 10 Phosphoethanolaminyl-mannosyl-glucosylaminyl-acylphosphatidylinositol (H5)
Not balanced or not checked.
Compounds:
- Dolichol phosphate, human uterine homolog (MNXM1107956; biggM:dolp_U), C25H43O4P, charge -2, SMILES CC(C)=CCC/C(C)=C/CC/C(C)=C/CC/C(C)=C\CCC(C)CCOP(=O)([O-])[O-]
- (mannosyl),(phosphoethanolaminyl)-mannosyl-glucosylaminyl-acylphosphatidylinositol (B) (MNXM6017; biggM:memgacpail_hs)
- Dolichyl phosphate D-mannose (MNXM2667; sabiorkM:6903), C31H55O9P, charge 0, SMILES CC(C)=CCC/C(C)=C/CC/C(C)=C/CC/C(C)=C\CCC(C)CCOP(=O)(O)O[C@@H]1O[C@H](CO)[C@@H](O)[C@H](O)[C@@H]1O
- Phosphoethanolaminyl-mannosyl-glucosylaminyl-acylphosphatidylinositol (H5) (MNXM9023; biggM:emgacpail_hs)

The same reaction in each source database:
- BiGG: H+ + 0.1 Dolichol phosphate, human uterine homolog + (mannosyl),(phosphoethanolaminyl)-mannosyl-glucosylaminyl-acylphosphatidylinositol (B) = 0.1 Dolichyl phosphate D-mannose, human uterine homolog + Phosphoethanolaminyl-mannosyl-glucosylaminyl-acylphosphatidylinositol (H5)

Names: H5 mannosyltransferase, endoplasmic reticulum

Source identifiers: BiGG H5MTer_U
MetaNetX MNXR143156
